TAF9B (TATA-box binding protein associated factor 9b)
Homo sapiens, CollecTRI2

Regulator class: transcription cofactor
Content: signed links from curated resources and from text mining of abstracts (ExTRI2); counts in brackets are statements of an increase or a decrease

Activated targets (1):
- BCL2 (BCL2 apoptosis regulator): ExTRI2; PMID 33958878

Repressed targets (2):
- BAX (BCL2 associated X, apoptosis regulator): ExTRI2; PMID 33958878
- CASP3 (caspase 3): ExTRI2; PMID 33958878

Targets with no sign in the literature, given a positive sign by the database's default rules (1):
- OLIG2 (oligodendrocyte transcription factor 2): ExTRI2; PMID 25006164
